Curated chemical-gene interactions, Comparative Toxicogenomics Database
Organism: Macaca fascicularis

Effects on cell and tissue processes:
- the compound results in decreased aldosterone biosynthetic process, in Blood (PMID 31474739)
- the compound results in increased progesterone biosynthetic process, in Blood (PMID 31474739)
- the compound affects steroid biosynthetic process, in Blood (PMID 31474739)
- [the compound affects steroid biosynthetic process] which results in decreased abundance of Aldosterone, in Blood (PMID 31474739)
- [the compound affects steroid biosynthetic process] which results in decreased abundance of Corticosterone, in Blood (PMID 31474739)
- [the compound affects steroid biosynthetic process] which results in decreased abundance of Hydrocortisone, in Blood (PMID 31474739)
- [the compound affects steroid biosynthetic process] which results in increased abundance of 17-alpha-Hydroxyprogesterone, in Blood (PMID 31474739)
- [the compound affects steroid biosynthetic process] which results in increased abundance of Androstenedione, in Blood (PMID 31474739)
- [the compound affects steroid biosynthetic process] which results in increased abundance of Desoxycorticosterone, in Blood (PMID 31474739)
- [the compound affects steroid biosynthetic process] which results in increased abundance of Progesterone, in Blood (PMID 31474739)

Compound: Metyrapone (MeSH D008797)
